Organism: Homo sapiens
Category: Drug Action

## Compounds and other labels in the diagram
Nilutamide

Pathway: Nilutamide Drug Metabolism Action Pathway (PW144778)